MNXR149252: (3S)-3-Hydroxyacyl-CoA:NAD+ oxidoreductase

Reaction: NADH (MNXM10) + (S)-2-benzoylsuccinyl-CoA (MNXM1370285) + H(+) (MNXM1) = (2S)-[(R)-hydroxy(phenyl)methyl]succinyl-CoA (MNXM734594) + NAD(+) (MNXM8)
Mass and charge balanced.
Compounds:
- NADH (MNXM10; chebi:57945), C21H27N7O14P2, charge -2, SMILES NC(=O)C1=CN([C@@H]2O[C@H](COP(=O)([O-])OP(=O)([O-])OC[C@H]3O[C@@H](N4C=NC5=C4N=CN=C5N)[C@H](O)[C@@H]3O)[C@@H](O)[C@H]2O)C=CC1
- (S)-2-benzoylsuccinyl-CoA (MNXM1370285; chebi:189060), C32H39N7O20P3S, charge -5, SMILES CC(C)(COP(=O)([O-])OP(=O)([O-])OC[C@H]1O[C@@H](N2C=NC3=C2N=CN=C3N)[C@H](O)[C@@H]1OP(=O)([O-])[O-])[C@@H](O)C(=O)NCCC(=O)NCCSC(=O)[C@@H](CC(=O)[O-])C(=O)C1=CC=CC=C1
- H(+) (MNXM1; mnx:PROTON), H, charge 1, SMILES [H+]
- (2S)-[(R)-hydroxy(phenyl)methyl]succinyl-CoA (MNXM734594; chebi:189059), C32H41N7O20P3S, charge -5, SMILES CC(C)(COP(=O)([O-])OP(=O)([O-])OC[C@H]1O[C@@H](N2C=NC3=C2N=CN=C3N)[C@H](O)[C@@H]1OP(=O)([O-])[O-])[C@@H](O)C(=O)NCCC(=O)NCCSC(=O)[C@@H](CC(=O)[O-])[C@@H](O)C1=CC=CC=C1
- NAD(+) (MNXM8; chebi:57540), C21H26N7O14P2, charge -1, SMILES NC(=O)C1=CC=C[N+]([C@@H]2O[C@H](COP(=O)([O-])OP(=O)([O-])OC[C@H]3O[C@@H](N4C=NC5=C4N=CN=C5N)[C@H](O)[C@@H]3O)[C@@H](O)[C@H]2O)=C1
EC numbers: 1.1.1.35 (3-hydroxyacyl-CoA dehydrogenase); 1.1.1.429 ((2S)-[(R)-hydroxy(phenyl)methyl]succinyl-CoA dehydrogenase)

The same reaction in each source database:
- MetaCyc RXN-905: (2S)-2-[(R)-alpha-hydroxybenzyl]succinyl-CoA + NAD+ => (S)-2-benzoylsuccinyl-CoA + NADH + H+
- Rhea 70231: (2S)-[(R)-hydroxy(phenyl)methyl]succinyl-CoA + NAD(+) = (S)-2-benzoylsuccinyl-CoA + NADH + H(+)
- ModelSEED rxn03860 ((3S)-3-Hydroxyacyl-CoA:NAD+ oxidoreductase; R05575): NAD + (Hydroxymethylphenyl)succinyl-CoA = NADH + H+ + Benzoylsuccinyl-CoA
